Pathway: AMP biosynthesis via salvage pathway
Organism: Haemophilus influenzae (strain ATCC 51907 / DSM 11121 / KW20 / Rd)

Class: Purine metabolism

Sub-pathway: AMP from ADP
Step 1 of 1: Adenylate kinase, gene adk (HI_0349), UniProt P24323, EC 2.7.4.3
  AMP + ATP = 2 ADP [RHEA:12973]
  Location: Cytoplasm
  Function: Catalyzes the reversible transfer of the terminal phosphate group between ATP and AMP. Plays an important role in cellular energy homeostasis and in adenine nucleotide metabolism (By similarity). It may be linked to the biosynthesis of lipopolysaccharide surface molecules, which are important for the pathogenesis of H.influenzae.
  Evidence for the pathway: by sequence model

Sub-pathway: AMP from adenine
Step 1 of 1: Adenine phosphoribosyltransferase, gene apt (HI_1230), UniProt P43856, EC 2.4.2.7
  AMP + diphosphate = 5-phospho-alpha-D-ribose 1-diphosphate + adenine [RHEA:16609]
  Location: Cytoplasm
  Evidence for the pathway: by sequence model
